ybfF, acyl-CoA esterase (Escherichia coli K-12)
===============================================

Lipid-related gene in the LIPID MAPS Proteome Database (LMP007554). Gene ID 945288. UniProt P75736.

Synonyms: ECK0674; JW0673
Summary: Thioesterase activity of YbfF with large substrates such as palmitoyl-CoA and malonyl-CoA was discovered in a high-throughput screen of purified proteins . [More information is available at EcoCyc: EG11776].
Function: Displays esterase activity toward palmitoyl-CoA, malonyl-CoA and pNP-butyrate. {ECO:0000269 PubMed:15808744}.
Similarity: Belongs to the DmpD/TodF/XylF esterase family. {ECO:0000305}.
GO function: carboxylic ester hydrolase activity (IDA); palmitoyl-CoA hydrolase activity (ISS); thiolester hydrolase activity (IDA)
GO process: metabolic process (IDA)
Domains: Alpha/Beta hydrolase fold